MNXR114531: RXN-9142.c

Reaction: 5-epi-valiolone (MNXM10304) = valienone (MNXM9224) + H2O (WATER)
Mass and charge balanced.
Compounds:
- 5-epi-valiolone (MNXM10304; chebi:84361), C7H12O6, charge 0, SMILES O=C1C[C@@](O)(CO)[C@@H](O)[C@H](O)[C@H]1O
- valienone (MNXM9224; chebi:111521), C7H10O5, charge 0, SMILES O=C1C=C(CO)[C@@H](O)[C@H](O)[C@H]1O
- H2O (WATER; mnx:WATER), H2O, charge 0, SMILES [H]O[H]
EC numbers: 4.2.1.-

The same reaction in each source database:
- KEGG R11233: 5-epi-Valiolone <=> Valienone + H2O
- MetaCyc RXN-9142: 5-epi-valiolone => valienone + H2O
- ModelSEED rxn25387 (RXN-9142.c): 5-epi-valiolone = H2O + valienone
